Curated chemical-gene interactions, Comparative Toxicogenomics Database
Organism: organism not stated

Interactions in context:
- the compound binds to and results in decreased activity of DRD2 protein (PMID 11080548)
- the compound binds to and results in decreased activity of DRD3 protein (PMID 11080548)

Compound: 3-(3-cyanophenyl)-N-n-propylpiperidine (MeSH C094012)
